AAMP: innate immunity interactions
Curated in InnateDB. Organism: Homo sapiens.

AEN interacts with AAMP (physical association). two hybrid, PMID 25416956
BHLHE40 interacts with AAMP (physical association). two hybrid, PMID 25416956
NOD2 interacts with AAMP (physical association). anti tag coimmunoprecipitation, kidney cell line, PMID 19535145
VPS52 interacts with AAMP (physical association). two hybrid, PMID 25416956